MNXR167702: reaction in the MetaNetX namespace

Reaction: reduced [NADPH--hemoprotein reductase] + 20-oxo-(5Z,8Z,11Z,14Z)-eicosatetraenoate + O2 = oxidized [NADPH--hemoprotein reductase] + (5Z,8Z,11Z,14Z)-eicosatetraenedioate + H2O
Not balanced or not checked.
Compounds:
- reduced [NADPH--hemoprotein reductase] (MNXM1090405; rheaG:11964)
- 20-oxo-(5Z,8Z,11Z,14Z)-eicosatetraenoate (MNXM145653; chebi:76645), C20H29O3, charge -1, SMILES O=CCCCC/C=C\C/C=C\C/C=C\C/C=C\CCCC(=O)[O-]
- O2 (MNXM735438; chebi:15379), O2, charge 0, SMILES O=O
- oxidized [NADPH--hemoprotein reductase] (MNXM1090406; rheaG:11965)
- (5Z,8Z,11Z,14Z)-eicosatetraenedioate (MNXM23130; chebi:76647), C20H28O4, charge -2, SMILES O=C([O-])CCC/C=C\C/C=C\C/C=C\C/C=C\CCCCC(=O)[O-]
- H2O (WATER; mnx:WATER), H2O, charge 0, SMILES [H]O[H]

The same reaction in each source database:
- Rhea 39771: 20-oxo-(5Z,8Z,11Z,14Z)-eicosatetraenoate + reduced [NADPH--hemoprotein reductase] + O2 = (5Z,8Z,11Z,14Z)-eicosatetraenedioate + oxidized [NADPH--hemoprotein reductase] + H2O + 2 H(+)
